MNXR205917: reaction in the MetaNetX namespace

Reaction: 1-Eicosatrienoylglycerophosphoethanolamine (Delta 11, 14, 17), Lpe (20:3) + cholesterol ester = cholesterol + 1,2-distearoylphosphatidylethanolamine
Not balanced or not checked.
Compounds:
- 1-Eicosatrienoylglycerophosphoethanolamine (Delta 11, 14, 17), Lpe (20:3) (MNXM1560719; vmhM:pe203_hs), C25H46NO7P, charge 0, SMILES CCC=CCC=CCC=CCCCCCCCCCC(=O)OCC(O)COP(=O)(O)OCCN
- cholesterol ester (MNXM1564118; vmhM:xolest2_hs), C28H45O2*, charge 0, SMILES [*]C(=O)O[C@H]1CC[C@@]2(C)C(=CC[C@H]3[C@@H]4CC[C@H]([C@H](C)CCCC(C)C)[C@@]4(C)CC[C@@H]32)C1
- cholesterol (MNXM726122; chebi:16113), C27H46O, charge 0, SMILES CC(C)CCC[C@@H](C)[C@H]1CC[C@H]2[C@@H]3CC=C4C[C@@H](O)CC[C@]4(C)[C@H]3CC[C@]12C
- 1,2-distearoylphosphatidylethanolamine (MNXM733922; chebi:47764), C41H82NO8P, charge 0, SMILES CCCCCCCCCCCCCCCCCC(=O)OCC(COP(=O)(O)OCCN)OC(=O)CCCCCCCCCCCCCCCCC

The same reaction in each source database:
- VMH LCAT40e: cholesterol + phosphatidylethanolamine => cholesterol ester + 1-Eicosatrienoylglycerophosphoethanolamine (Delta 11, 14, 17), Lpe (20:3)
